Complex: Dab2-Efnb2-F2rl2-Gnai1-Gnai3-Kdr complex
Organism: Mus musculus
Source: CORUM 5.0

Subunits:
1. Dab2
2. Efnb2
3. F2rl2
4. Gnai1
5. Gnai3
6. Kdr